MNXR163376: dihydrokaempferol,[reduced NADPH---hemoprotein reductase]:oxygen oxidoreductase

Reaction: (2R,3R)-dihydrokaempferol (MNXM1125) + 2 [Reduced NADPH---hemoprotein reductase] (MNXM728239) + 2 O2 (MNXM735438) = 2 [Oxidized NADPH---hemoprotein reductase] (MNXM729103) + (2R,3R)-dihydromyricetin (MNXM733711) + 2 H2O (WATER)
Not balanced or not checked.
EC numbers: 1.14.14.81 (flavonoid 3',5'-hydroxylase)

The same reaction in each source database:
- KEGG R03125 (dihydrokaempferol,[reduced NADPH---hemoprotein reductase]:oxygen oxidoreductase): Dihydrokaempferol + 2 [Reduced NADPH---hemoprotein reductase] + 2 Oxygen <=> Dihydromyricetin + 2 [Oxidized NADPH---hemoprotein reductase] + 2 H2O
